Linking Metabolic QTLs with Network and cis-eQTLs Controlling Biosynthetic Pathways
Linking Metabolic QTLs with Network and cis-eQTLs Controlling Biosynthetic Pathways. Adam M Wentzell, et al. PLoS Genet. 2007 Sep;3(9):e162. PMC1976331, F1

Arrows show the known and predicted steps for glucosinolate biosynthesis with the gene name for each biochemical reaction within the arrow. For compounds that are undetected intermediates, chemical names only are provided. For detected compounds, both the structure and chemical name are provided. The position of known genetic loci controlling biosynthetic variation is shown in italics.(A) The pathway and genes responsible for the production of the core glucosinolate structure from tryptophan (indolic glucosinolates) and methionine (aliphatic glucosinolates).(B) The chain elongation cycle for aliphatic glucosinolate production. Each cycle of these reactions adds a single carbon to a 2-oxo-acid, which is then transaminated to generate homo-methionine for aliphatic glucosinolate biosynthesis. The GSL.Elong QTL alters this cycle through variation at the MAM1, MAM2, and MAM3 genes that leads to differential glucosinolate structure and content [].(C) The enzymes and genetic loci controlling aliphatic glucosinolate side chain modification within the Bay-0 × Sha RIL population. Side-chain modification is controlled by variation at the GSL.ALK QTL via cis-eQTLs at the AOP2 and AOP3 genes. The Cvi and Sha accessions express AOP2 to produce alkenyl glucosinolates. In contrast, the Ler and Bay-0 accessions express AOP3 to produce hydroxyl glucosinolates. Col-0 is null for both AOP2 and AOP3, producing only the precursor methylsulfinyl glucosinolates []. The GSL.OX QTL appears to be controlled by cis-eQTLs regulating flavin-monoxygenase enzymes that oxygenate a methylthio to methylsulfinyl glucosinolate [].

Possible Homo sapiens genes, matched automatically to the figure's text: BAK1
